Organism: Rattus norvegicus
Source: miRTarBase
Content: experimentally tested microRNA to target interactions; genes are those of the organism named

Tested and not found to be a functional target (1):
- Syt17 (synaptotagmin 17): qRT-PCR; PMID 18667155

microRNA: rno-miR-135b-5p
